Organism: Homo sapiens

Complexes listed under this subunit:
- [this subunit] x4 [PDB; PDB:5uiy]
- chromatin accessibility complex: CHRAC1, [this subunit] [Compleat; PMID 10880450]

Subunit: BAZ1A